Candidate Homo sapiens genes, from OCR of the figure and alias matching: IRS1, PTEN, DDIT4, TSC1, TSC2, TBC1D7, RRAGA, MAPK1, MAPK13, MAPK3, RRAGC, RHEB

Caption: Representation of signaling pathways upstream of MTORC1. MTOR exists in two functionally and structurally distinct complexes: MTORC1 and MTORC2. MTORC1 is activated by hormones (e.g. insulin) or growth factors (e.g. EGF, FGF) via receptor tyrosine kinases. This sets off a signaling cascade leading to the activation of PI3K which inactivates TSC2 via AKT. In addition, TSC2 is inhibited by the MAPK/RSK pathway, and activated by DDIT4 and AMPK in response to hypoxia, and nutrient/energy depletion, respectively. TSC inactivation leads to MTORC1 activation, though the intermediary of RHEB. Amino acids stimulate LAMTOR, a GEF for the heterodimeric RRAG complex, which in turn activates MTORC1. Pharmacological inhibitors that potentially impact on the cross-talk between mTOR-dependent translational and metabolic programs are indicated. Further explanations are provided in the text. MTOR, mechanistic target of rapamycin kinase; MTORC1, mechanistic target of rapamycin complex 1; MTORC2, mechanistic target of rapamycin complex 2; EGF, epidermal growth factor; FGF, fibroblast growth factor; PI3K, phosphoinositide 3-kinase; TSC2, tuberous sclerosis complex 2; MAPK, mitogen-activated protein kinase; RSK, p90 ribosomal S6 kinase; DDIT4, DNA damage inducible transcript 4; AKT, protein kinase B; AMPK, AMP-activated protein kinase; RHEB, ras homolog, MTORC1 binding; LAMTOR, late endosomal and lysosomal adaptor and MAPK (mitogen-activated protein kinase) and MTOR (mechanistic target of rapamycin) activator; GEF, guanine nucleotide exchange factor; RRAG, ras-related GTP-binding protein.
Paper: Oncogenic kinases and perturbations in protein synthesis machinery and energetics in neoplasia. Oro Uchenunu, et al. J Mol Endocrinol. 2019 Feb;62(2):R83-R103. PMC6347283, F1
Pathway figure: Representation of signaling pathways upstream of MTORC1
